Artemisinin inhibition of uveal melanoma
Homo sapiens pathway, WikiPathways WP5441
Classified as: phosphatidylinositol 3-kinase-Akt signaling pathway; melanoma; uveal cancer; drug pathway

Farhan et al. (2021) note: "By acting in PI3K/AKT/mTOR, a pathway with recognized importance in cancer, artemisinin was shown to be able to impair the migration, invasion, and proliferation of UM cells."  Triangles indicate an increase or decrease in the adjacent entity.
This pathway diagram was derived from https://pfocr.wikipathways.org/figures/PMC8684509__OMCL2021-9911537.012.html.

How the pathway is wired (the order is not curated; it follows the arrows of the diagram):
1. Receptor tyrosine kinase stimulates PI3K
2. PI3K -> AKT
3. AKT -| [Apoptosis]
4. AKT -> MTOR
5. AKT -> Mitochondrial potential
6. MTOR -> Growth
7. MTOR -> Migration
8. MTOR -> Invasion
9. Artemisinin -| PI3K

Also drawn, without a connecting line: AKT1; AKT2; AKT3

Members (4): MTOR, AKT1, AKT2, AKT3

Compounds: Artemisinin

Linked pathways: Apoptosis
Diagram labels: Legend; Increase; Decrease; AKT
References:
- Farhan M et al. (2021) Artemisinin Inhibits the Migration and Invasion in Uveal Melanoma via Inhibition of the PI3K/AKT/mTOR Signaling Pathway. Oxid Med Cell Longev. PMID 34931134